Organism: Cenarchaeum symbiosum (strain A)

Sub-pathway: glycine from L-serine
Step 1 of 1: Serine hydroxymethyltransferase, gene glyA (CENSYa_1849), UniProt A0RYP2, EC 2.1.2.-
  Cofactors: pyridoxal 5'-phosphate
  Location: Cytoplasm
  Function: Catalyzes the reversible interconversion of serine and glycine with a modified folate serving as the one-carbon carrier. Also exhibits a pteridine-independent aldolase activity toward beta-hydroxyamino acids, producing glycine and aldehydes, via a retro-aldol mechanism.
  Evidence for the pathway: by sequence model

Pathway: glycine biosynthesis (amino-acid biosynthesis) in Cenarchaeum symbiosum (strain A).
